Increase, Cell membrane depolarization leads to Increase, Cell injury/death
Key event relationship 2788, AOP-Wiki
Upstream event: Increase, Cell membrane depolarization
Downstream event: Increase, Cell injury/death

Part of:
- Uncoupling of oxidative phosphorylation leading to growth inhibition via decreased Na-K ATPase activity (AOP 266)